# Acoramidis (USAN)
KEGG drug D11972

## Properties
  Formula: C15H17FN2O3
  Exact mass: 292.1223
  Mol weight: 292.30

## Efficacy
  Amyloidogenesis suppressant

## Targets
  TTR

## Pathways of the targets
  Thyroid hormone synthesis (hsa04918)

## Metabolism
  Enzyme: UGT1A9, UGT1A1, UGT2B7

## Class
  Metabolizing enzyme substrate
  DG02924  UGT substrate
  DG03183  UGT1A1 substrate
  DG03188  UGT1A9 substrate
  DG03190  UGT2B7 substrate

## Classification
  Anatomical Therapeutic Chemical (ATC) classification > C CARDIOVASCULAR SYSTEM > C01 CARDIAC THERAPY > C01E OTHER CARDIAC PREPARATIONS > C01EB Other cardiac preparations > C01EB25 Acoramidis
  Drug groups > Metabolizing enzyme substrate > DG02924  UGT substrate > DG03183  UGT1A1 substrate > DG03143  Acoramidis
  Drug groups > Metabolizing enzyme substrate > DG02924  UGT substrate > DG03188  UGT1A9 substrate > DG03143  Acoramidis
  Drug groups > Metabolizing enzyme substrate > DG02924  UGT substrate > DG03190  UGT2B7 substrate > DG03143  Acoramidis
  Target-based classification of drugs > Transporters > Other transporters > Others > TTR
  Drug metabolizing enzymes and transporters [br08309.html] > Drug metabolizing enzymes

## Comment
  Treatment of patients with transthyretin amyloidosis
  ATC code: C01EB25
  Chemical structure group: DG03143
  Product (DG03143): D11973<JP/US>

## Cross-references
  CAS: 1446711-81-4
  PubChem: 497620385
  PDB-CCD: 16V[PDBj]
